Feedback, Crosstalk and Competition: Ingredients for Emergent Non-Linear Behaviour in the PI3K/mTOR Signalling Network
Feedback, Crosstalk and Competition: Ingredients for Emergent Non-Linear Behaviour in the PI3K/mTOR Signalling Network. Milad Ghomlaghi, et al. Int J Mol Sci. 2021 Jul;22(13):6944. PMC8267830, F1

Schematic diagram of the canonical PI3K/mTOR signalling pathway and its interactions with the nutrient sources and cell cycle proteins. For a more detailed description see the main text. Grey arrows indicate positive regulations, while red arrows with blunt ends show negative regulations. Round boxes with P indicate phosphorylation events. The binding of growth factors (e.g., insulin) to IR/IGFR triggers activation of the receptors, promoting the recruitment of IRS and subsequent PI3K activation. PI3K converts PIP2 into PIP3, which is reversed by PTEN. PIP3 recruits mTORC2, PDK1 and Akt to be co-localised at the plasma membrane, leading to the full activation of Akt. Active Akt phosphorylates a plethora of target proteins, including TSC2, GSK3β, IKKα and IRS1/2. Akt also phosphorylates Sin1 and increases mTORC2 activity. IKKα phosphorylates mTOR and stimulates the activation of mTORC1/2, but detailed mechanisms are unclear. DEPTOR displays a mutual inhibition with both mTORC1 and 2. mTORC1 and S6K1 inhibit IR/IGFR through Grb10 and IRS, respectively. mTORC1 upregulates PTEN expression through enhanced translation, while mTORC2 down-regulates IRS1 through ubiquitin mediated degradation. The cyclin A-CDK2 complex phosphorylates and promotes Akt activation. Hyper-phosphorylated Rb localized in the cytoplasm binds to Sin1 and suppresses mTORC2 activity. mTORC2 phosphorylates and down-regulates the functional activity of xCT, which inhibits glutamate efflux and leads to increased TCA cycle activity. Glucose uptake is enhanced by Akt, which leads to activation of mTORC2 through acetyl-CoA-mediated acetylation of RICTOR.

Automatic matches of the figure's words to Homo sapiens gene names (unchecked): PTEN, TH, GRB10, DEPTOR, TSC2, PDK1, GSK3B
Automatic matches of the figure's words to Mus musculus gene names (unchecked): Pten, Th, Grb10, It, Deptor, Tsc2, Pdk1, Gsk3b
